Ortholog: N,N-dimethylglycine/sarcosine catabolism electron transfer flavoprotein subunit alpha
KEGG ortholog K25960
Symbol: etfA

Reactions catalysed
  N,N-Dimethylglycine + 2 Oxidized ferredoxin + H2O <=> Sarcosine + Formaldehyde + 2 Reduced ferredoxin + 2 H+ (R13028)
  Sarcosine + 2 Oxidized ferredoxin + H2O <=> Glycine + Formaldehyde + 2 Reduced ferredoxin + 2 H+ (R13029)

Pathways
  Glycine, serine and threonine metabolism (map00260)
  Metabolic pathways (map01100)

Modules
  Betaine degradation, bacteria, betaine => pyruvate (M00975)

Genes in model organisms
  Pseudomonas aeruginosa PAO1: PA5400

Cross-references
  COG: COG2025

References
  Yang T et al. Role of N,N-Dimethylglycine and Its Catabolism to Sarcosine in Chromohalobacter salexigens DSM 3043. Appl Environ Microbiol 86:e01186-20 (2020) doi:10.1128/AEM.01186-20
